4-coumarate:CoA ligase (AMP-forming)
KEGG reaction R06583

## Equation
5-Hydroxyferulic acid + CoA + ATP <=> 5-Hydroxyferuloyl-CoA + AMP + Diphosphate

## Compounds
* ATP (C00002, C10H16N5O13P3)
* CoA (C00010, C21H36N7O16P3S)
* Diphosphate (C00013, H4P2O7)
* AMP (C00020, C10H14N5O7P)
* 5-Hydroxyferulic acid (C05619, C10H10O5)
* 5-Hydroxyferuloyl-CoA (C12203, C31H44N7O20P3S)

## Substrate-product pairs
* CoA / 5-Hydroxyferuloyl-CoA (RC00004)
* 5-Hydroxyferulic acid / 5-Hydroxyferuloyl-CoA (RC00131)

## Pathways
* Phenylpropanoid biosynthesis (map00940)
* Metabolic pathways (map01100)
* Biosynthesis of secondary metabolites (map01110)

## Enzymes
* 4-coumarate---CoA ligase (EC 6.2.1.12)

## Orthologs
* 4-coumarate--CoA ligase (K01904): Arabidopsis 4CL1, ACOS5, 4CL3, 4CL5, 4CL2, AT4G05160, AT4G19010, AT5G63380

## Comment
* 4-Coumarate: CoA ligase
